Strategic Insight into the Combination Therapies for Metastatic Colorectal Cancer
Strategic Insight into the Combination Therapies for Metastatic Colorectal Cancer. Yoshihito Kano, et al. Curr Oncol. 2023 Jul;30(7):6546-6558. PMC10378516, F1

EGFR-MAPK signaling pathway and the targeted point by specific inhibitors. (A) Normal MAPK pathway. (B) HER2 amplification. HER2 forms homodimer or couples with heterodimeric partners, EGFR or HER3. (C) BRAF activating signaling. A triple combination with BRAF, MEK, and EGFR inhibition demonstrated significant clinical benefit. (D) KRAS activating signaling be specific mutation at G12C. The dual inhibition of KRASG12C and EGFR demonstrated a better response. The addition of SHP2 inhibition might overcome the resistance of the KRASG12C inhibitor.
